Bnip3 (MGI:MGI:109326)
GO-CAM causal activity model. Organism: Mus musculus.

Annotated activities:
- Bnip3 has identical protein binding; input Bnip3 [physical interaction: PMID 22044588]
- Bnip3 acts causally upstream of or within positive regulation of macroautophagy [sequence orthology: GO_REF:0000008]
- Bnip3 acts causally upstream of or within apoptotic process [sequence orthology: PMID 7954800]
- Bnip3 acts causally upstream of or within intrinsic apoptotic signaling pathway (occurs in macrophage) [mutant phenotype: PMID 16954213]
- Bnip3 acts causally upstream of or within response to bacterium [expression pattern: PMID 23012479]
- Bnip3 acts causally upstream of or within brown fat cell differentiation (results in acquisition of features of adipocyte) [direct assay: PMID 18492766]
- Bnip3 acts causally upstream of or within negative regulation of programmed cell death [sequence orthology: GO_REF:0000008]
- Bnip3 acts causally upstream of or within cellular response to hypoxia [sequence orthology: GO_REF:0000008]
- Bnip3 acts causally upstream of or within intrinsic apoptotic signaling pathway [genetic interaction: PMID 16954213]
Other statements:
- Bnip3 (located in mitochondrion (part of brain)) [high throughput direct assay: PMID 14651853]
- Bnip3 (located in mitochondrion (part of heart)) [high throughput direct assay: PMID 14651853]
- Bnip3 (located in mitochondrion (part of liver)) [high throughput direct assay: PMID 14651853]
- Bnip3 (located in mitochondrion (part of metanephros)) [high throughput direct assay: PMID 14651853]
- Bnip3 (located in mitochondrion) [sequence orthology: GO_REF:0000008]
- Bnip3 (located in postsynaptic density) [direct assay: PMID 17114649]